2-Methylnaphthalene
KEGG compound C14098
Also called: beta-Methylnaphthalene

Properties
* Formula: C11H10
* Exact mass: 142.0783
* Mol weight: 142.20

Reactions
* 2-Methylnaphthalene + Fumarate <=> 2-Naphtylmethylsuccinic acid (R06903, EC 4.1.99.-)
* 2-Methylnaphthalene + Oxygen + NADH + H+ <=> (2-Naphthyl)methanol + NAD+ + H2O (R06926, EC 1.14.13.-)
* 2-Methylnaphthalene + Oxygen + NADH + H+ <=> cis-1,2-Dihydroxy-1,2-dihydro-7-methylnaphthalene + NAD+ (R06937, EC 1.14.12.12)

Pathways
* Naphthalene degradation (map00626)
* Microbial metabolism in diverse environments (map01120)
* Degradation of aromatic compounds (map01220)
* Naphthalene family (map07114)

Cross-references
* CAS: 91-57-6
* PubChem: 854334
* ChEBI: 50720
* J-GLOBAL: J3.557B
